N-(4-aminobutyl)-3-aminopropanal = acrolein + putrescine
Rhea reaction RHEA:69140

Left side:
- N-(4-aminobutyl)-3-aminopropanal [(4-ammoniobutyl)(3-oxopropyl)azanium]: CHEBI:183796; formula C7H18N2O, charge 2; SMILES [NH3+]CCCC[NH2+]CCC=O
Right side:
- acrolein: CHEBI:15368; formula C3H4O, charge 0; SMILES C=CC=O
- putrescine [1,4-butanediammonium]: CHEBI:326268; formula C4H14N2, charge 2; SMILES [NH3+]CCCC[NH3+]
Reaction SMILES (left to right): [NH3+]CCCC[NH2+]CCC=O>>[H]C(=C)C([H])=O.[NH3+]CCCC[NH3+]
Status: approved, chemically balanced.
Comment: This reaction can occur spontaneously (beta-elimination).

Literature: PMID:2071588, PMID:15592759
